A compound

Properties:
  Formula: C4H6N2O3R2

Reactions:
  ATP + this compound <=> ADP + [Isocitrate dehydrogenase (NADP+)] phosphate (R04401, EC 2.7.11.5)

The compound described above: [Isocitrate dehydrogenase (NADP+)]
KEGG compound C04125

Cross-references:
  PubChem: 6811
